Pathway figure: BCR signaling pathway is the top-ranked network with increasing association with HuR in response to NS3/4A overexpression
Paper: Hepatitis C virus upregulates B-cell receptor signaling: a novel mechanism for HCV-associated B-cell lymphoproliferative disorders. B Dai, et al. Oncogene. 2016 Jun 9;35(23):2979-2990. PMC4821826, F4
Candidate Homo sapiens genes, from OCR of the figure and alias matching: CD19, GRB2, PTEN, SYK, LYN, CSK, CDC42, PDK1, APBB1IP, BTK, BLNK, ABL1, PTK2B, BAD, MTOR, CARD11, FOXO1, TCF3, MEF2C, JUN, ELK1, EGR1, RUNX1, BCR, RUNX3, HCLS1, CD79B, CD79A, LCK, EBF1, ZNF423, FYN

Caption: The BCR signaling pathway is the top-ranked network with increasing association with HuR in response to NS3/4A overexpression. (a) KEGG pathway analysis revealed that the BCR signaling pathway has the largest number of transcripts with increasing association with HuR in response to NS3/4A overexpression. Red and pink represent upregulated genes; and green, downregulated genes. (b) The top-ranked network of genes was centered on the increase in HuR binding to CD79A mRNA, surrounded by other interacting genes whose association with HuR was affected by NS3/4A overexpression.
